Reaction: UDP (MNXM1102128) + a beta-D-galactosyl-(1->3)-N-acetyl-alpha-D-galactosaminyl derivative (MNXM730668) = UDP-alpha-D-galactose (MNXM1104754) + an N-acetyl-alpha-D-galactosaminyl derivative (MNXM63424)
Not balanced or not checked.

The same reaction in each source database:
- MetaCyc: UDP-alpha-D-galactose + an N-acetyl-alpha-D-galactosaminide => a type 3 histo-blood group antigen precursor disaccharide + UDP + H+
- Rhea: an N-acetyl-alpha-D-galactosaminyl derivative + UDP-alpha-D-galactose = a beta-D-galactosyl-(1->3)-N-acetyl-alpha-D-galactosaminyl derivative + UDP + H(+)

Names: N-acetylgalactosaminide beta-1,3-galactosyltransferase
EC numbers: 2.4.1.122 (N-acetylgalactosaminide beta-1,3-galactosyltransferase)
Source identifiers: MetaCyc RXN-18266, Rhea 15621
MetaNetX MNXR121555
